Regulator: VPS25 (vacuolar protein sorting 25 homolog)
Species: Homo sapiens
Database: CollecTRI2
Regulator class: candidate transcription cofactor
Content: signed links from curated resources and from text mining of abstracts (ExTRI2); counts in brackets are statements of an increase or a decrease

Activated targets (4):
- ATP2C1 (ATPase secretory pathway Ca2+ transporting 1): ExTRI2; PMID 23933635
- CDK2 (cyclin dependent kinase 2): ExTRI2; PMID 34863175
- CDKN1A (cyclin dependent kinase inhibitor 1A): ExTRI2; PMID 34863175
- F2RL1 (F2R like trypsin receptor 1): ExTRI2; PMID 11441110

Repressed targets (1):
- EGFR (epidermal growth factor receptor): ExTRI2; PMID 16973552
